Air Pollutants (part 43 of 72)
Homo sapiens, Comparative Toxicogenomics Database, MeSH D000393

- [Air Pollutants results in increased abundance of Particulate Matter] which results in decreased expression of PADI3 mRNA (PMID 38156290)
- [Air Pollutants results in increased abundance of Ozone] which affects the expression of PAF1 mRNA (PMID 35430440)
- [Smoke results in increased abundance of Air Pollutants] which results in increased expression of PAF1 mRNA (PMID 38245732)
- [Air Pollutants results in increased abundance of [Acrolein co-treated with methacrylaldehyde co-treated with alpha-pinene co-treated with Ozone]] which results in increased oxidation of PAFAH1B2 mRNA (PMID 32699268)
- [Air Pollutants results in increased abundance of Particulate Matter] which results in decreased expression of PAFAH1B3 mRNA (PMID 38156290)
- [Air Pollutants results in increased abundance of Ozone] which affects the expression of PAFAH2 mRNA (PMID 35430440)
- [Air Pollutants results in increased abundance of Ozone] which affects the expression of PAGR1 mRNA (PMID 35430440)
- [Air Pollutants results in increased abundance of [Acrolein co-treated with methacrylaldehyde co-treated with alpha-pinene co-treated with Ozone]] which results in increased oxidation of PAICS mRNA (PMID 32699268)
- [Air Pollutants results in increased abundance of Ozone] which affects the expression of PAIP2 mRNA (PMID 35430440)
- [Air Pollutants results in increased abundance of Particulate Matter] which results in increased expression of PAK1IP1 mRNA (PMID 38156290)
- [Air Pollutants results in increased abundance of [Acrolein co-treated with methacrylaldehyde co-treated with alpha-pinene co-treated with Ozone]] which results in increased oxidation of PAK4 mRNA (PMID 32699268)
- [Air Pollutants results in increased abundance of Particulate Matter] which results in decreased expression of PALB2 mRNA (PMID 37586242)
- [[Coal results in increased abundance of Smoke] which results in increased abundance of Air Pollutants] which results in decreased expression of PALB2 mRNA (PMID 26468118)
- [Air Pollutants results in increased abundance of Particulate Matter analog] which results in decreased expression of PALM mRNA (PMID 38156290)
- [Air Pollutants results in increased abundance of Particulate Matter] which results in decreased expression of PALM mRNA (PMID 38156290)
- [Air Pollutants results in increased abundance of Particulate Matter] which results in increased expression of PALM mRNA (PMID 37586242)
- [Air Pollutants results in increased abundance of [Acrolein co-treated with methacrylaldehyde co-treated with alpha-pinene co-treated with Ozone]] which results in decreased expression of PALM2AKAP2 mRNA (PMID 32699268)
- [Air Pollutants results in increased abundance of Particulate Matter] which results in decreased expression of PALM3 mRNA (PMID 38156290)
- [Air Pollutants results in increased abundance of Particulate Matter analog] which results in decreased expression of PALMD mRNA (PMID 38156290)
- [Air Pollutants results in increased abundance of Particulate Matter] which results in decreased expression of PALMD mRNA (PMID 38156290)
- [Air Pollutants results in increased abundance of Particulate Matter] which results in decreased expression of PALS1 mRNA (PMID 37586242)
- [Air Pollutants results in increased abundance of [Acrolein co-treated with methacrylaldehyde co-treated with alpha-pinene co-treated with Ozone]] which results in increased oxidation of PAM mRNA (PMID 32699268)
- [Air Pollutants results in increased abundance of Particulate Matter] which results in decreased expression of PAM mRNA (PMID 37586242)
- [Air Pollutants results in increased abundance of Ozone] which affects the expression of PAM16 mRNA (PMID 35430440)
- [Smoke results in increased abundance of Air Pollutants] which results in decreased expression of PAM16 mRNA (PMID 38245732)
- [Air Pollutants results in increased abundance of Particulate Matter] which results in decreased expression of PAMR1 mRNA (PMID 37586242)
- [Air Pollutants results in increased abundance of [Acrolein co-treated with methacrylaldehyde co-treated with alpha-pinene co-treated with Ozone]] which results in increased expression of PAN2 mRNA (PMID 32699268)
- [Air Pollutants results in increased abundance of Ozone] which affects the expression of PAN3 mRNA (PMID 35430440)
- [Air Pollutants results in increased abundance of Particulate Matter] which results in decreased expression of PAN3 mRNA (PMID 37586242)
- [Air Pollutants results in increased abundance of Particulate Matter] which results in decreased expression of PANK1 mRNA (PMID 37586242)
- [Air Pollutants results in increased abundance of Ozone] which affects the expression of PANK2 mRNA (PMID 35430440)
- [Air Pollutants results in increased abundance of [Acrolein co-treated with methacrylaldehyde co-treated with alpha-pinene co-treated with Ozone]] which results in decreased expression of PANK3 mRNA (PMID 32699268)
- [Air Pollutants results in increased abundance of Particulate Matter] which results in decreased expression of PANX1 mRNA (PMID 37586242)
- [Air Pollutants results in increased abundance of Ozone] which affects the expression of PANX2 mRNA (PMID 35430440)
- [[Coal results in increased abundance of Smoke] which results in increased abundance of Air Pollutants] which results in increased expression of PAOX mRNA (PMID 26468118)
- [Smoke results in increased abundance of Air Pollutants] which results in decreased expression of PAPLN mRNA (PMID 38245732)
- [Air Pollutants results in increased abundance of [Acrolein co-treated with methacrylaldehyde co-treated with alpha-pinene co-treated with Ozone]] which results in increased oxidation of PAPOLA mRNA (PMID 32699268)
- [Smoke results in increased abundance of Air Pollutants] which results in increased expression of PAPOLA-DT mRNA (PMID 38245732)
- [Air Pollutants results in increased abundance of Particulate Matter analog] which results in decreased expression of PAPPA mRNA (PMID 38156290)
- [Air Pollutants results in increased abundance of Particulate Matter] which results in decreased expression of PAPPA mRNA (PMID 38156290)
- [Air Pollutants results in increased abundance of [Acrolein co-treated with methacrylaldehyde co-treated with alpha-pinene co-treated with Ozone]] which results in increased oxidation of PAPSS1 mRNA (PMID 32699268)
- [Air Pollutants results in increased abundance of Particulate Matter] which results in decreased expression of PAPSS1 mRNA (PMID 37586242)
- [Air Pollutants results in increased abundance of Particulate Matter] which results in decreased expression of PAPSS2 mRNA (PMID 37586242)
- [Air Pollutants results in increased abundance of Particulate Matter] which results in decreased expression of PAQR3 mRNA (PMID 37586242)
- [Air Pollutants results in increased abundance of Particulate Matter] which results in decreased expression of PAQR4 mRNA (PMID 38156290)
- [Air Pollutants results in increased abundance of Particulate Matter analog] which results in increased expression of PAQR5 mRNA (PMID 38156290)
- [Air Pollutants results in increased abundance of Particulate Matter] which results in decreased expression of PAQR5 mRNA (PMID 37586242)
- [Air Pollutants results in increased abundance of Particulate Matter] which results in increased expression of PAQR5 mRNA (PMID 38156290)
- [Air Pollutants results in increased abundance of Ozone] which affects the expression of PAQR6 mRNA (PMID 35430440)
- [Air Pollutants results in increased abundance of Particulate Matter] which results in decreased expression of PAQR8 mRNA (PMID 37586242)
- [Air Pollutants results in increased abundance of Particulate Matter] which results in decreased expression of PARD3B mRNA (PMID 38156290)
- [Smoke results in increased abundance of Air Pollutants] which results in increased expression of PARD3B mRNA (PMID 38245732)
- [Air Pollutants results in increased abundance of Particulate Matter] which results in decreased expression of PARD6A mRNA (PMID 38156290)
- [Air Pollutants results in increased abundance of [Acrolein co-treated with methacrylaldehyde co-treated with alpha-pinene co-treated with Ozone]] which results in decreased expression of PARD6B mRNA (PMID 32699268)
- [Air Pollutants results in increased abundance of Ozone] which affects the expression of PARD6B mRNA (PMID 35430440)
- [Air Pollutants results in increased abundance of Particulate Matter] which results in decreased expression of PARK7 mRNA (PMID 37586242)
- [Air Pollutants results in increased abundance of Particulate Matter] which results in decreased expression of PARLP2 mRNA (PMID 38156290)
- [Air Pollutants results in increased abundance of Particulate Matter] which results in decreased expression of PARN mRNA (PMID 37586242)
- [Smoke results in increased abundance of Air Pollutants] which results in decreased expression of PARN mRNA (PMID 38245732)
- [Air Pollutants results in increased abundance of [Acrolein co-treated with methacrylaldehyde co-treated with alpha-pinene co-treated with Ozone]] which results in increased oxidation of PARP1 mRNA (PMID 32699268)
- [Air Pollutants results in increased abundance of Particulate Matter] which results in decreased expression of PARP1 mRNA (PMID 37586242)
- [Air Pollutants results in increased abundance of Ozone] which affects the expression of PARP10 mRNA (PMID 35430440)
- [Air Pollutants results in increased abundance of Particulate Matter analog] which results in decreased expression of PARP10 mRNA (PMID 38156290)
- [Air Pollutants results in increased abundance of Particulate Matter] which results in decreased expression of PARP10 mRNA (PMID 38156290)
- [Air Pollutants results in increased abundance of Particulate Matter analog] which results in increased expression of PARP11 mRNA (PMID 38156290)
- [Air Pollutants results in increased abundance of Particulate Matter] which results in increased expression of PARP11 mRNA (PMID 38156290)
- [Air Pollutants results in increased abundance of Particulate Matter] which results in increased expression of PARP14 mRNA (PMID 37586242)
- [Air Pollutants results in increased abundance of Particulate Matter] which results in increased expression of PARP15 mRNA (PMID 37586242)
- [Air Pollutants results in increased abundance of Particulate Matter] which results in decreased expression of PARP2 mRNA (PMID 37586242)
- [Air Pollutants results in increased abundance of Particulate Matter] which results in decreased expression of PARP4 mRNA (PMID 37586242)
- [Air Pollutants results in increased abundance of [Acrolein co-treated with methacrylaldehyde co-treated with alpha-pinene co-treated with Ozone]] which results in decreased expression of PARP6 mRNA (PMID 32699268)
- [Air Pollutants results in increased abundance of Particulate Matter] which results in increased expression of PARP6 mRNA (PMID 38156290)
- [Air Pollutants results in increased abundance of Particulate Matter analog] which results in increased expression of PARP8 mRNA (PMID 38156290)
- [Air Pollutants results in increased abundance of Particulate Matter analog] which results in increased expression of PARVB mRNA (PMID 38156290)
- [Air Pollutants results in increased abundance of Particulate Matter] which results in increased expression of PARVB mRNA (PMID 38156290)
- [Air Pollutants results in increased abundance of Ozone] which affects the expression of PARVG mRNA (PMID 35430440)
- [Air Pollutants results in increased abundance of [Acrolein co-treated with methacrylaldehyde co-treated with alpha-pinene co-treated with Ozone]] which results in increased oxidation of PATJ mRNA (PMID 32699268)
- [Air Pollutants results in increased abundance of Nitrogen Oxides] which results in decreased methylation of PATL2 (PMID 28843141)
- [Air Pollutants results in increased abundance of [Acrolein co-treated with methacrylaldehyde co-treated with alpha-pinene co-treated with Ozone]] which results in increased oxidation of PAWR mRNA (PMID 32699268)
- [[Coal results in increased abundance of Smoke] which results in increased abundance of Air Pollutants] which results in decreased expression of PAWR mRNA (PMID 26468118)
- [[Coal results in increased abundance of Smoke] which results in increased abundance of Air Pollutants] which results in increased expression of PAX5 mRNA (PMID 26468118)
- [Air Pollutants results in increased abundance of Ozone] which affects the expression of PAXIP1 mRNA (PMID 35430440)
- [Air Pollutants results in increased abundance of Particulate Matter] which results in decreased expression of PAXIP1 mRNA (PMID 37586242)
- [Air Pollutants results in increased abundance of Particulate Matter] which results in decreased expression of PBDC1 mRNA (PMID 37586242)
- [Air Pollutants results in increased abundance of Particulate Matter] which results in decreased expression of PBK mRNA (PMID 37586242)
- [Air Pollutants results in increased abundance of Ozone] which affects the expression of PBRM1 mRNA (PMID 35430440)
- [Air Pollutants results in increased abundance of Particulate Matter analog] which results in decreased expression of PBX1 mRNA (PMID 38156290)
- [Air Pollutants results in increased abundance of Particulate Matter] which results in decreased expression of PBX1 mRNA (PMID 38156290)
- [Air Pollutants results in increased abundance of Ozone] which affects the expression of PBX2 mRNA (PMID 35430440)
- [Air Pollutants results in increased abundance of Ozone] which affects the expression of PBX3 mRNA (PMID 35430440)
- [Air Pollutants results in increased abundance of Particulate Matter] which results in decreased expression of PBX3 mRNA (PMID 37586242)
- [Air Pollutants results in increased abundance of [Acrolein co-treated with methacrylaldehyde co-treated with alpha-pinene co-treated with Ozone]] which results in increased oxidation of PBXIP1 mRNA (PMID 32699268)
- [Air Pollutants results in increased abundance of Particulate Matter analog] which results in decreased expression of PBXIP1 mRNA (PMID 38156290)
- [Air Pollutants results in increased abundance of Particulate Matter] which results in decreased expression of PBXIP1 mRNA (PMID 38156290)
- [Air Pollutants results in increased abundance of [Acrolein co-treated with methacrylaldehyde co-treated with alpha-pinene co-treated with Ozone]] which results in increased expression of PC mRNA (PMID 32699268)
- [Air Pollutants results in increased abundance of Particulate Matter analog] which results in decreased expression of PC mRNA (PMID 38156290)
- [Air Pollutants results in increased abundance of Particulate Matter] which results in decreased expression of PC mRNA (PMID 38156290)
- [Air Pollutants results in increased abundance of Particulate Matter analog] which results in increased expression of PCAT2 mRNA (PMID 38156290)
- [Air Pollutants results in increased abundance of Particulate Matter] which results in increased expression of PCAT2 mRNA (PMID 38156290)
- [Air Pollutants results in increased abundance of [Acrolein co-treated with methacrylaldehyde co-treated with alpha-pinene co-treated with Ozone]] which results in increased expression of PCBP4 mRNA (PMID 32699268)
- [Air Pollutants results in increased abundance of Particulate Matter] which results in decreased expression of PCBP4 mRNA (PMID 38156290)
- [Air Pollutants results in increased abundance of [Acrolein co-treated with methacrylaldehyde co-treated with alpha-pinene co-treated with Ozone]] which results in increased oxidation of PCCA mRNA (PMID 32699268)
- [Air Pollutants results in increased abundance of [Acrolein co-treated with methacrylaldehyde co-treated with alpha-pinene co-treated with Ozone]] which results in increased oxidation of PCCB mRNA (PMID 32699268)
- [Air Pollutants results in increased abundance of Ozone] which affects the expression of PCCB mRNA (PMID 35430440)
- [Air Pollutants results in increased abundance of Particulate Matter] which results in increased expression of PCDH1 mRNA (PMID 37586242, 38156290)
- [Air Pollutants results in increased abundance of [Acrolein co-treated with methacrylaldehyde co-treated with alpha-pinene co-treated with Ozone]] which results in increased expression of PCDH18 mRNA (PMID 32699268)
- [Air Pollutants results in increased abundance of Particulate Matter analog] which results in decreased expression of PCDH18 mRNA (PMID 38156290)
- [Air Pollutants results in increased abundance of Particulate Matter] which results in decreased expression of PCDH18 mRNA (PMID 37586242, 38156290)
- [Air Pollutants results in increased abundance of Particulate Matter] which results in decreased expression of PCDH7 mRNA (PMID 37586242, 38156290)
- [Air Pollutants results in increased abundance of Particulate Matter analog] which results in decreased expression of PCDH9 mRNA (PMID 38156290)
- [Air Pollutants results in increased abundance of Particulate Matter] which results in decreased expression of PCDH9 mRNA (PMID 38156290)
- [Air Pollutants results in increased abundance of Particulate Matter] which results in decreased expression of PCDHB10 mRNA (PMID 37586242)
- [Air Pollutants results in increased abundance of Particulate Matter] which results in decreased expression of PCDHB14 mRNA (PMID 37586242)
- [Air Pollutants results in increased abundance of Particulate Matter] which results in decreased expression of PCDHB16 mRNA (PMID 37586242)
- [Air Pollutants results in increased abundance of Particulate Matter] which results in decreased expression of PCDHB2 mRNA (PMID 38156290)
- [Air Pollutants results in increased abundance of Particulate Matter] which results in decreased expression of PCDHB5 mRNA (PMID 38156290)
- [Smoke results in increased abundance of Air Pollutants] which results in increased expression of PCDHGA5 mRNA (PMID 38245732)
- [Air Pollutants results in increased abundance of Particulate Matter] which results in increased expression of PCED1B mRNA (PMID 38156290)
- [Air Pollutants results in increased abundance of Particulate Matter] which results in increased expression of PCED1B-AS1 mRNA (PMID 37586242)
- [Air Pollutants results in increased abundance of [Acrolein co-treated with methacrylaldehyde co-treated with alpha-pinene co-treated with Ozone]] which results in decreased expression of PCF11 mRNA (PMID 32699268)
- [Air Pollutants results in increased abundance of Ozone] which affects the expression of PCID2 mRNA (PMID 35430440)
- [Air Pollutants results in increased abundance of Particulate Matter analog] which results in increased expression of PCK2 mRNA (PMID 38156290)
- [Air Pollutants results in increased abundance of Particulate Matter] which results in increased expression of PCK2 mRNA (PMID 38156290)
- [Air Pollutants results in increased abundance of Particulate Matter] which results in decreased expression of PCLAF mRNA (PMID 38156290)
- [Air Pollutants results in increased abundance of Particulate Matter analog] which results in increased expression of PCLO mRNA (PMID 38156290)
- [Air Pollutants results in increased abundance of Particulate Matter] which results in increased expression of PCLO mRNA (PMID 38156290)
- [Smoke results in increased abundance of Air Pollutants] which results in increased expression of PCM1 mRNA (PMID 38245732)
- [Air Pollutants results in increased abundance of Particulate Matter] which results in decreased expression of PCMT1 mRNA (PMID 37586242)
- [Air Pollutants results in increased abundance of Particulate Matter] which results in increased expression of PCMTD2 mRNA (PMID 35653832)
- [Air Pollutants results in increased abundance of Particulate Matter] which results in decreased expression of PCNA mRNA (PMID 37586242)
- [Air Pollutants results in increased abundance of Ozone] which affects the expression of PCNP mRNA (PMID 35430440)
- [Air Pollutants results in increased abundance of [Acrolein co-treated with methacrylaldehyde co-treated with alpha-pinene co-treated with Ozone]] which results in increased oxidation of PCNT mRNA (PMID 32699268)
- [Air Pollutants results in increased abundance of Ozone] which affects the expression of PCNX1 mRNA (PMID 35430440)
- [Air Pollutants results in increased abundance of Particulate Matter analog] which results in increased expression of PCNX2 mRNA (PMID 38156290)
- [Air Pollutants results in increased abundance of Particulate Matter] which results in increased expression of PCNX2 mRNA (PMID 38156290)
- [Air Pollutants results in increased abundance of Ozone] which affects the expression of PCNX3 mRNA (PMID 35430440)
- [Smoke results in increased abundance of Air Pollutants] which results in increased expression of PCNX3 mRNA (PMID 38245732)
- [[Coal results in increased abundance of Smoke] which results in increased abundance of Air Pollutants] which results in decreased expression of PCNX4 mRNA (PMID 26468118)
- [Air Pollutants results in increased abundance of Particulate Matter] which results in decreased expression of PCOLCE mRNA (PMID 38156290, 38200189)
- [Air Pollutants results in increased abundance of Particulate Matter] which results in decreased expression of PCOLCE2 mRNA (PMID 37586242)
- [Air Pollutants results in increased abundance of Particulate Matter] which results in decreased expression of PCOTH mRNA (PMID 37586242)
- [Air Pollutants results in increased abundance of Particulate Matter] which results in increased expression of PCP2 mRNA (PMID 37586242)
- [Air Pollutants results in increased abundance of Particulate Matter] which results in increased expression of PCP4L1 mRNA (PMID 37586242)
- [Air Pollutants results in increased abundance of Particulate Matter] which results in decreased expression of PCSK1N mRNA (PMID 38156290)
- [Air Pollutants results in increased abundance of Ozone] which affects the expression of PCSK5 mRNA (PMID 35430440)
- [Air Pollutants results in increased abundance of Particulate Matter analog] which results in increased expression of PCSK6 mRNA (PMID 38156290)
- [Air Pollutants results in increased abundance of Particulate Matter] which results in decreased expression of PCSK6 mRNA (PMID 38156290)
- [Air Pollutants results in increased abundance of Particulate Matter analog] which results in decreased expression of PCSK9 mRNA (PMID 38156290)
- [Air Pollutants results in increased abundance of Particulate Matter] which results in decreased expression of PCSK9 mRNA (PMID 38156290)
- [Air Pollutants results in increased abundance of Particulate Matter] which results in decreased expression of PCTP mRNA (PMID 37586242)
- [Air Pollutants results in increased abundance of Particulate Matter] which results in decreased expression of PCYOX1 mRNA (PMID 37586242)
- [Air Pollutants results in increased abundance of [Acrolein co-treated with methacrylaldehyde co-treated with alpha-pinene co-treated with Ozone]] which results in increased oxidation of PCYOX1L mRNA (PMID 32699268)
- [Air Pollutants results in increased abundance of Particulate Matter] which results in decreased expression of PCYOX1L mRNA (PMID 37586242)
- [Smoke results in increased abundance of Air Pollutants] which results in increased expression of PCYT2 mRNA (PMID 38245732)
- [Air Pollutants results in increased abundance of Particulate Matter] which results in increased expression of PDAP1 mRNA (PMID 37586242)
- [Air Pollutants results in increased abundance of Particulate Matter] which results in decreased expression of PDCD10 mRNA (PMID 37586242)
- [Smoke results in increased abundance of Air Pollutants] which results in decreased expression of PDCD10 mRNA (PMID 38245732)
- [Air Pollutants results in increased abundance of Ozone] which affects the expression of PDCD2 mRNA (PMID 35430440)
- [Air Pollutants results in increased abundance of Particulate Matter analog] which results in decreased expression of PDCD4 mRNA (PMID 38156290)
- [Air Pollutants results in increased abundance of Ozone] which affects the expression of PDCD6 mRNA (PMID 35430440)
- [Air Pollutants results in increased abundance of [Acrolein co-treated with methacrylaldehyde co-treated with alpha-pinene co-treated with Ozone]] which results in increased expression of PDCD6IP mRNA (PMID 32699268)
- [Air Pollutants results in increased abundance of Particulate Matter] which results in decreased expression of PDCD6IP mRNA (PMID 37586242)
- [Smoke results in increased abundance of Air Pollutants] which results in increased expression of PDCL mRNA (PMID 38245732)
- [Air Pollutants results in increased abundance of Ozone] which affects the expression of PDE2A mRNA (PMID 35430440)
- [Air Pollutants results in increased abundance of Particulate Matter analog] which results in decreased expression of PDE3A mRNA (PMID 38156290)
- [Air Pollutants results in increased abundance of Particulate Matter] which results in decreased expression of PDE3A mRNA (PMID 38156290)
- [Air Pollutants results in increased abundance of Ozone] which affects the expression of PDE3B mRNA (PMID 35430440)
- [Air Pollutants results in increased abundance of Particulate Matter analog] which results in decreased expression of PDE4B mRNA (PMID 38156290)
- [Air Pollutants results in increased abundance of Particulate Matter] which results in decreased expression of PDE4B mRNA (PMID 38156290)
- [Air Pollutants results in increased abundance of [Acrolein co-treated with methacrylaldehyde co-treated with alpha-pinene co-treated with Ozone]] which results in increased oxidation of PDE4D mRNA (PMID 32699268)
- [Air Pollutants results in increased abundance of Particulate Matter analog] which results in decreased expression of PDE4D mRNA (PMID 38156290)
- [Air Pollutants results in increased abundance of Particulate Matter] which results in decreased expression of PDE4D mRNA (PMID 38156290)
- [Air Pollutants results in increased abundance of Particulate Matter] which results in increased expression of PDE4D mRNA (PMID 37586242)
- [Air Pollutants results in increased abundance of Particulate Matter] which results in decreased expression of PDE5A mRNA (PMID 38156290)
- [Air Pollutants results in increased abundance of Particulate Matter analog] which results in decreased expression of PDE6A mRNA (PMID 38156290)
- [Air Pollutants results in increased abundance of Particulate Matter] which results in decreased expression of PDE6A mRNA (PMID 38156290)
- [Air Pollutants results in increased abundance of Particulate Matter] which results in increased expression of PDE6D mRNA (PMID 34015297)
- [Air Pollutants results in increased abundance of [Acrolein co-treated with methacrylaldehyde co-treated with alpha-pinene co-treated with Ozone]] which results in decreased expression of PDE8A mRNA (PMID 32699268)
- [Air Pollutants results in increased abundance of Particulate Matter analog] which results in decreased expression of PDE8B mRNA (PMID 38156290)
- [Air Pollutants results in increased abundance of Particulate Matter] which results in decreased expression of PDE8B mRNA (PMID 38156290)
- [Air Pollutants results in increased abundance of Particulate Matter analog] which results in increased expression of PDE9A mRNA (PMID 38156290)
- [Air Pollutants results in increased abundance of Particulate Matter] which results in increased expression of PDE9A mRNA (PMID 38156290)
- [Air Pollutants results in increased abundance of Particulate Matter analog] which results in decreased expression of PDGFB mRNA (PMID 38156290)
- [Air Pollutants results in increased abundance of Particulate Matter] which results in decreased expression of PDGFB mRNA (PMID 38156290)
- [Air Pollutants results in increased abundance of Particulate Matter analog] which results in decreased expression of PDGFC mRNA (PMID 38156290)
- [Air Pollutants results in increased abundance of Particulate Matter] which results in decreased expression of PDGFC mRNA (PMID 37586242, 38156290)
- [Air Pollutants results in increased abundance of Particulate Matter] which results in decreased expression of PDGFD mRNA (PMID 38156290)
- [Air Pollutants results in increased abundance of Particulate Matter analog] which results in decreased expression of PDGFRB mRNA (PMID 38156290)
- [Air Pollutants results in increased abundance of Particulate Matter] which results in decreased expression of PDGFRB mRNA (PMID 38156290)
- [Air Pollutants results in increased abundance of Particulate Matter analog] which results in decreased expression of PDGFRL mRNA (PMID 38156290)
- [Air Pollutants results in increased abundance of Particulate Matter] which results in decreased expression of PDGFRL mRNA (PMID 38156290)
- [Air Pollutants results in increased abundance of Ozone] which affects the expression of PDHA1 mRNA (PMID 35430440)
- [Air Pollutants results in increased abundance of Particulate Matter] which results in decreased expression of PDHB mRNA (PMID 37586242)
- [Air Pollutants results in increased abundance of Particulate Matter] which results in decreased expression of PDHX mRNA (PMID 37586242)
- [[Coal results in increased abundance of Smoke] which results in increased abundance of Air Pollutants] which results in decreased expression of PDHX mRNA (PMID 26468118)
- [Smoke results in increased abundance of Air Pollutants] which results in decreased expression of PDHX mRNA (PMID 38245732)
- [Air Pollutants results in increased abundance of Particulate Matter] which results in decreased expression of PDIA2 mRNA (PMID 38200189)
- [Air Pollutants results in increased abundance of Particulate Matter] which results in increased expression of PDIA2 mRNA (PMID 37586242)
- [Air Pollutants results in increased abundance of Ozone] which affects the expression of PDIA3 mRNA (PMID 35430440)
- [Air Pollutants results in increased abundance of Particulate Matter] which results in decreased expression of PDIA6 mRNA (PMID 37586242)
- [Air Pollutants results in increased abundance of Ozone] which affects the expression of PDIK1L mRNA (PMID 35430440)
- [Air Pollutants results in increased abundance of Particulate Matter] which results in increased expression of PDIK1L mRNA (PMID 38156290)
